Type: synthetic organic

Targets:
- FPR1 [Fpr1] (agonist, full agonist; pEC50 8.7; mouse; PMID 23160941)
- FPR2 [Fpr2] (agonist, full agonist; pEC50 6.9; mouse; PMID 23160941)
- FPR2 [FPR2] (agonist, full agonist; pEC50 7.4; human; PMID 16697190)

Ligand: compound 43 [PMID: 21173551]